Pathway: phospholipid metabolism
Organism: Desulfitobacterium hafniense (strain Y51)

Class: Lipid metabolism

Member: Phosphate acyltransferase, gene plsX (DSY2664), UniProt Q24U39, EC 2.3.1.274
  a fatty acyl-[ACP] + phosphate = an acyl phosphate + holo-[ACP] [RHEA:42292]
  Location: Cytoplasm
  Evidence for the pathway: by sequence model
Member: Glycerol-3-phosphate acyltransferase 1, gene plsY1 (DSY1287), UniProt Q24Y16, EC 2.3.1.275
  an acyl phosphate + sn-glycerol 3-phosphate = a 1-acyl-sn-glycero-3-phosphate + phosphate [RHEA:34075]
  Location: Cell membrane; Multi-pass membrane protein
  Function: Catalyzes the transfer of an acyl group from acyl-phosphate (acyl-PO(4)) to glycerol-3-phosphate (G3P) to form lysophosphatidic acid (LPA). This enzyme utilizes acyl-phosphate as fatty acyl donor, but not acyl-CoA or acyl-ACP.
  Evidence for the pathway: by sequence model
Member: Glycerol-3-phosphate acyltransferase 2, gene plsY2 (DSY2250), UniProt Q24VA3, EC 2.3.1.275
  an acyl phosphate + sn-glycerol 3-phosphate = a 1-acyl-sn-glycero-3-phosphate + phosphate [RHEA:34075]
  Location: Cell membrane; Multi-pass membrane protein
  Evidence for the pathway: by sequence model
